DTNBP1: pathway-derived functional interactions
Reactome functional interaction network. Organism: Homo sapiens.

- DTNBP1 is functionally linked, without direction, to [same complex, shared input] BLOC1S1, BLOC1S3, BLOC1S4, BLOC1S6, NAPA, TXNDC5.